Wnt/Beta-catenin upregulation in CRC and PDAC
Mucins and Wnt/β-catenin signaling in gastrointestinal cancers: an unholy nexus. Priya Pai, et al. Carcinogenesis. 2016 Mar;37(3):223-232. PMC5014091, Figure 1

Mechanisms of Wnt/β-catenin upregulation in CRC and PDAC. (A) In CRC, mutations in Adenomatous polyposis coli (APC; most common), β-catenin and Axin1 contribute to increased nuclear β-catenin. (B) In pancreatic ductal adenocarcinoma (PDAC), no mutations in canonical pathway members are typically found. However, an increase in the WNT 7B ligand, SULF1 and SULF2, which enhance Wnt ligand binding and an increased expression of the ataxia telangiectasia group D complementing gene (ATDC), inhibit formation of the destruction complex and work together to precipitate cytosolic/nuclear β-catenin. In addition, other developmental pathways, such as Notch and Hedgehog, can contribute to the pool of nuclear β-catenin.

Possible Homo sapiens genes, matched automatically to the figure's text: SULF2, DVL2, APC, GSK3B, AXIN1, GLI2, CTNNB1, CDH1
